Type: synthetic organic

Targets:
- EP3 receptor [PTGER3] (agonist; pKi 6.2; human; PMID 17545310)
- EP4 receptor [PTGER4] (agonist; pKi 5.1; human; PMID 17545310)
- IP receptor [Ptgir] (agonist, selective; pKi 7.7; rat; PMID 17545310)
- IP receptor [PTGIR] (agonist, selective; pKi 7.4; human; PMID 17545310)
- IP receptor [Ptgir] (agonist, full agonist; pKi 7.8; mouse; PMID 9313928)

Ligand: beraprost